Metabolic reconstruction of membrane phospholipids biosynthesis through mevalonate pathway
Proteome Cold-Shock Response in the Extremely Acidophilic Archaeon, Cuniculiplasma divulgatum. Rafael Bargiela, et al. Microorganisms. 2020 May;8(5):759. PMC7285479, F4

Metabolic reconstruction of membrane phospholipids biosynthesis through mevalonate pathway. Two enzymes, Acetyl-CoA acetyltransferase and Mevalonate 3,5-bisphosphate are overexpressed (blue arrows) under cold conditions, catalysing key reactions for the synthesis of mevalonate and isopentenyl bisphosphate (IPP), respectively, inside the mevalonate pathway for the synthesis of isoprenoids. These molecules are closely related with the membrane phospholipids biosynthesis, which some enzymes have been also identified, although not overexpressed, in this proteomics dataset as long as other enzymes are involved in mevalonate pathway (black arrows). Absent reactions, catalysed by enzymes not detected in this dataset, are coloured in grey.
